Reaction: daidzein (MNXM1227) + [Reduced NADPH---hemoprotein reductase] (MNXM728239) + O2 (MNXM735438) = 2'-hydroxydaidzein (MNXM3151) + [Oxidized NADPH---hemoprotein reductase] (MNXM729103) + H2O (WATER)
Not balanced or not checked.

The same reaction in each source database:
- KEGG: Daidzein + [Reduced NADPH---hemoprotein reductase] + Oxygen <=> 2'-Hydroxydaidzein + [Oxidized NADPH---hemoprotein reductase] + H2O

Names: daidzein,[reduced NADPH---hemoprotein reductase]:oxygen oxidoreductase (2'-hydroxylating); isoflavone 2'-hydroxylase
EC numbers: 1.14.14.90 (isoflavone 2'-hydroxylase)
Source identifiers: KEGG R06606
MetaNetX MNXR149644
